MNXR193006: (R)-5-phosphomevalonate hydro-lyase

Reaction: (2E)-3-methyl-5-phosphooxypent-2-enoate (MNXM1132290) + H2O (WATER) = (R)-5-phosphomevalonate (MNXM738283)
Mass and charge balanced.
EC numbers: 4.2.1.182 (phosphomevalonate dehydratase); 4.2.1.cb

The same reaction in each source database:
- KEGG R12894 ((R)-5-phosphomevalonate hydro-lyase): (R)-5-Phosphomevalonate <=> trans-Anhydromevalonate 5-phosphate + H2O
- MetaCyc RXN-21277: (R)-5-phosphomevalonate => trans-anhydromevalonate 5-phosphate + H2O
- Rhea 78975: (R)-5-phosphomevalonate = (2E)-3-methyl-5-phosphooxypent-2-enoate + H2O
